Organism: Homo sapiens
EC: 1.14.14.1, 1.14.14.80
Location: Peripheral membrane protein; Peripheral membrane protein; Endoplasmic reticulum membrane; Microsome membrane
General function: Involved in monooxygenase activity
Specific function: Catalyzes the omega- and (omega-1)-hydroxylation of various fatty acids such as laurate, myristate and palmitate. Has little activity toward prostaglandins A1 and E1. Oxidizes arachidonic acid to 20-hydroxyeicosatetraenoic acid (20-HETE).
Domains: p450 (PF00067)

Reactions
Octane + reduced rubredoxin + Oxygen = Octanol + oxidized rubredoxin + Water (experimental data)
Fatty acid + Oxygen + Reduced flavoprotein = Glycolic acid + Oxidized flavoprotein + Water (experimental data; R01348)
reaction R07041 (experimental data)
reaction R07050 (experimental data)
reaction R08390 (experimental data)

Pathways
Acetaminophen  Action Pathway (SMP00710); Acetylsalicylic Acid Action Pathway (SMP00083); Antipyrine Action Pathway (SMP00692); Antrafenine Action Pathway (SMP00693); Arachidonic acid metabolism (map00590); Arachidonic Acid Metabolism (SMP00075); Bromfenac Action Pathway (SMP00102); Carprofen Action Pathway (SMP00694); Celecoxib Action Pathway (SMP00096); Diclofenac Action Pathway (SMP00093); Diflunisal Action Pathway (SMP00289); Etodolac Action Pathway (SMP00084); Etoricoxib Action Pathway (SMP00695); fatty acid metabolism; Fenoprofen Action Pathway (SMP00696); Flurbiprofen Action Pathway (SMP00697); Ibuprofen Action Pathway (SMP00086); Indomethacin Action Pathway (SMP00104); Ketoprofen Action Pathway (SMP00085); Ketorolac Action Pathway (SMP00098); Leukotriene C4 Synthesis Deficiency (SMP00353); Lornoxicam Action Pathway (SMP00700); Lumiracoxib Action Pathway (SMP00699); Magnesium salicylate Action Pathway (SMP00698); Mefenamic Acid Action Pathway (SMP00109); Meloxicam Action Pathway (SMP00106); Nabumetone Action Pathway (SMP00114); Naproxen Action Pathway (SMP00120); Nepafenac Action Pathway (SMP00702); Oxaprozin Action Pathway (SMP00113); Phenylbutazone Action Pathway (SMP00701); Piroxicam Action Pathway (SMP00077); PPAR signaling pathway (map03320); Retinol metabolism (map00830); Rofecoxib Action Pathway (SMP00087); Salicylate-sodium Action Pathway (SMP00708); Salicylic Acid Action Pathway (SMP00709); Salsalate Action Pathway (SMP00707); Sulindac Action Pathway (SMP00094); Suprofen Action Pathway (SMP00101); Tenoxicam Action Pathway (SMP00706); Tiaprofenic Acid Action Pathway (SMP00705); Tolmetin Action Pathway (SMP00704); Trisalicylate-choline Action Pathway (SMP00703); Valdecoxib Action Pathway (SMP00116); Vascular smooth muscle contraction (map04270)

Associated metabolites
20-Hydroxyeicosatetraenoic acid; Arachidonic acid; Heme; Octanol; Octane; NADP; NADPH; NAD; Oxygen; NADH; Water; Hydroxylansoprazole (PMID 19934256); Cisplatin (PMID 9523352); Clofibrate (PMID 19934256); Pentamidine (PMID 12920490); Ethanol (PMID 19934256); Rifampin (PMID 19934256); Dexamethasone (PMID 19934256); Glycolic acid; Hydrogen Ion; 11,12-Epoxyeicosatrienoic acid; all-trans-Retinoic acid; all-trans-18-Hydroxyretinoic acid

Gene Ontology
Biological process: xenobiotic metabolic process; renal water homeostasis; sodium ion homeostasis; epoxygenase P450 pathway; positive regulation of icosanoid secretion; pressure natriuresis
Cellular component: apical plasma membrane; endoplasmic reticulum membrane
Function: oxidoreductase activity; electron carrier activity; transition metal ion binding; catalytic activity; binding; metal ion binding; cation binding; iron ion binding; ion binding; heme binding; monooxygenase activity
Molecular function: leukotriene-B4 20-monooxygenase activity; arachidonic acid omega-hydroxylase activity; arachidonic acid epoxygenase activity; heme binding; alkane 1-monooxygenase activity; electron carrier activity; iron ion binding
Process: metabolic process; oxidation reduction

References
PMID 15489334, PMID 16710414, PMID 7679927, PMID 7798189, PMID 8274222, PMID 12464262, PMID 1739747, PMID 8363569, PMID 11139583, PMID 11821421, PMID 15611369, PMID 15895287

Protein: Cytochrome P450 4A11 (gene CYP4A11, UniProt Q02928, HMDBP00401, locus 1p33); also called 20-HETE synthase, 20-hydroxyeicosatetraenoic acid synthase, CYP4AII, CYPIVA11, Cytochrome P-450HK-omega, Cytochrome P450HL-omega, Fatty acid omega-hydroxylase, Lauric acid omega-hydroxylase